MNXR172847: (S)-2-hydroxy-acid oxidase

Reaction: L-2-Hydroxyglutarate oxidase + sulfite = Enzyme-ligand complex
Not balanced or not checked.
Compounds:
- L-2-Hydroxyglutarate oxidase (MNXM1100188; sabiorkM:31098)
- sulfite (MNXM726339; chebi:17359), O3S, charge -2, SMILES O=S([O-])[O-]
- Enzyme-ligand complex (MNXM162296; sabiorkM:29030)
EC numbers: 1.1.3.15 ((S)-2-hydroxy-acid oxidase)

The same reaction in each source database:
- SABIO-RK 15064: Sulfite + L-2-Hydroxyglutarate oxidase = Enzyme-ligand complex
